# (Gal)7 (Glc)1 (Cer)1
KEGG glycan G12060

[Properties]
- Mass: 1297.1 (Cer)
- Composition: (Gal)7 (Glc)1 (Cer)1

[Cross-references]
- CCSD
- GlyTouCan: G62933FW
- JCGGDB: JCGG-STR000510
